Signaling pathway associated with CD37 ligation by SMIP-016
Tetraspanins as therapeutic targets in hematological malignancy: a concise review. Kyle A. Beckwith, et al. Front Physiol. 2015;6:91. PMC4369647, Figure 2

Signaling pathway associated with CD37 ligation by SMIP-016. Lapalombella et al. described a number of cytoplasmic proteins which can associate with CD37, as depicted in the diagram. Ligation by SMIP-016 leads to phosphorylation Tyr13 within an ITIM-like motif found in the N-terminal cytoplasmic tail, which associates with a complex of proteins that includes Syk, Lyn, and SHP1 (which likewise become phosphorylated). In addition, SMIP-016 induces phosphorylation of an ITAM-like motif (containing Tyr274 and Tyr280) located in the C-terminal cytoplasmic tail that recruits PI3Kδ. Mutational studies suggest that the events requiring the N-terminal ITIM drive apoptosis, while the C-terminal tail has a role in promoting cell survival. The proposed mechanism of anti-CD37 induced cellular death involves a balance between these signals, with preferential SHP1 activation driving apoptosis. SHP1 is capable of inactivating both PI3K and Akt. SMIP-016 decreases the nuclear localization of Akt, preventing phosphorylation of FoxO3a (and promoting retention in the nucleus) to allow transcription of pro-apoptotic BIM. An opposing signal is transduced through PI3Kδ recruited to the C-terminal ITAM, activating Akt and resulting in the downstream phosphorylation of GSK3β (which permits nuclear translocation of pro-survival β-catenin). However, the contribution of PI3Kδ to survival can be eliminated by either combination with a PI3K inhibitor or deletion of the ITAM-containing C-terminal domain of CD37. While both pro-survival and pro-apoptotic signaling pathways that are activated upon ligation by anti-CD37 SMIP-016, those that promote cellular death predominate. Several other CD37-targeted antibodies directly induce leukemia cell death, presumably in a similar fashion as SMIP-016/TRU-016. However, they do not require additional receptor crosslinking (by use of anti-Fc antibody to amplify the signal) as was observed with SMIP-016.

Automatic matches of the figure's words to Homo sapiens gene names (unchecked): LYN, SYK, CD37, GSK3B, CTNNB1
